Organism: Homo sapiens

Subunits:
Bromodomain adjacent to zinc finger domain protein 1A (BAZ1A, UniProt Q9NRL2). Component of the ACF complex, an ATP-dependent chromatin remodeling complex, that regulates spacing of nucleosomes using ATP to generate evenly spaced nucleosomes along the chromatin. The ATPase activity of the complex is regulated by the length of flanking DNA. Also involved in facilitating the DNA replication process. BAZ1A is the accessory, non-catalytic subunit of the complex which can enhance and direct the process provided by the ATPase subunit, SMARCA5, probably through targeting pericentromeric heterochromatin in late S phase. Moves end-positioned nucleosomes to a predominantly central position. May have a role in nuclear receptor-mediated transcription repression.
SWI/SNF-related matrix-associated actin-dependent regulator of chromatin subfamily A member 5 (SMARCA5, UniProt O60264), EC 3.6.4.-. Helicase that possesses intrinsic ATP-dependent nucleosome-remodeling activity. Complexes containing SMARCA5 are capable of forming ordered nucleosome arrays on chromatin; this may require intact histone H4 tails. Also required for replication of pericentric heterochromatin in S-phase specifically in conjunction with BAZ1A. Probably plays a role in repression of polI dependent transcription of the rDNA locus, through the recruitment of the SIN3/HDAC1 corepressor complex to the rDNA promoter. Essential component of the WICH complex, a chromatin remodeling complex that mobilizes nucleosomes and reconfigures irregular chromatin to a regular nucleosomal array structure. The WICH complex regulates the transcription of various genes, has a role in RNA polymerase I and RNA polymerase III transcription, mediates the histone H2AX phosphorylation at 'Tyr-142', and is involved in the maintenance of chromatin structures during DNA replication processes. Essential component of the NoRC (nucleolar remodeling complex) complex, a complex that mediates silencing of a fraction of rDNA by recruiting histone-modifying enzymes and DNA methyltransferases, leading to heterochromatin formation and transcriptional silencing.

Enzyme or complex: WCRF complex